Organism: Homo sapiens
Source: HPA subcellular, main location

Members (5):
- CCDC88A, CLIC4, HAUS7, MAP7D3, RAB26

Category: Centrosome;Plasma membrane